Galactarate degradation in Salmonella newport (strain SL254)

Class: Carbohydrate acid metabolism

Sub-pathway: D-glycerate from galactarate
Step 2 of 3: 5-keto-4-deoxy-D-glucarate aldolase, gene garL (SNSL254_A3511), UniProt B4T6B6, EC 4.1.2.20
  5-dehydro-4-deoxy-D-glucarate = 2-hydroxy-3-oxopropanoate + pyruvate [RHEA:27726]
  2-dehydro-3-deoxy-D-glucarate = 2-hydroxy-3-oxopropanoate + pyruvate [RHEA:10268]
  Cofactors: Mg(2+)
  Function: Catalyzes the reversible retro-aldol cleavage of both 5-keto-4-deoxy-D-glucarate and 2-keto-3-deoxy-D-glucarate to pyruvate and tartronic semialdehyde.
  Evidence for the pathway: by sequence model
